RAD54L2 (RAD54-like 2 (S. cerevisiae))
Signalling relations curated in SPIKE. Organism: Homo sapiens.

- Upstream: ATM regulates (effect not stated) RAD54L2 by phosphorylation [Matsuoka 2007, PMID 17525332]
- Interacts with: AR [PMID 11923464]; ATN1 (Y2H) [PMID 16713569, 17145710]; ATXN1 (Y2H) [PMID 16713569, 17145710]